Organism: Arabidopsis thaliana
Source: AraCyc PMN 17

Reaction steps:
1. 5-phospho-α-D-ribose 1-pyrophosphate + uracil => pyrophosphate + UMP (EC 2.4.2.9)
   enzyme: uracil phosphoribosyltransferase, encoded by AT3G53900; located in plastid; evidence: PMID 19563437. Note: Six homologous genes are predicted to encode proteins with uracil phosphoribosyltransferase (UPRT) domains in Arabidopsis thaliana. Five of the six genes are very similar to each other, and encode dual-domain proteins, with the N-terminal encoding a uridine kinase. These genes were named UKL1 through UKL5 (for UK-like). The 6th gene, UPP, encodes a mono-domain UPRT protein. Assays performed with all six genes and Escherichia coli mutants lacking the genes pyrF (responsible for the last step of the de novo pyrimidine synthesis pathway), udp (uridine phosphorylase) and upp (UPRT) tested which of these genes could enable the mutant to grow with uracil as the sole pyrimidine sourcere. The results showed clearly that only the UPP gene was able to restore such growth [PMID 19563437]. Furthermore, characterization of T-DNA insertion mutants for the UPP, UKL1, UKL2 and UKL3 genes showed that the disruption of the single UPP gene is sufficient to abolish UPRT function in Arabidopsis thaliana [PMID 19563437]. Thus, it is believed that the UPRT domains of the UKL1-UKL5 genes are inactive, and that UPP is the only active UPRT in Arabidopsis thaliana. Using a translational fusion between the first 125 amino acids of the UPP protein and the green fluorescent protein it was shown that the protein is targeted to plastids [PMID 19563437].
   enzyme: uracil phosphoribosyltransferase, encoded by AT4G26510, AT3G27440
   enzyme: uridine kinase/uracil phosphoribosyltransferase, encoded by AT5G40870; evidence: PMID 17143579. Note: The cDNA encoding a bifunctional enzyme expressing both uridine activity (UK) and uracil phosphoribosyltransferase activity (UPRT) has been identified in Arabidopsis thaliana. The uridine kinase activity was found in the N-terminal region whereas the uracil phosphoribosyltransferase activity was located in the C-terminal region. The molecular function of UK, i.e. catalyzing the formation of uridine 5'-monophosphate (UMP) from uridine and adenine 5'-triphosphate (ATP) and UPRT, i.e. catalyzing the formation of UMP from uracil and phosphoribosyl-alpha-1-pyrophosphate (PRPP), respectively was confirmed in mutants and double mutants of E. coli. These mutants were unable to express UK and/or UPRT activities and therefore unable to use either the uracil compound equivalent 5-fluorouracil (5-FU) or the uridine compound equivalent 5-fluorouridine (5-FD). Wildtype bacteria treated with this compounds show severely retarded growth and this phentotype could be rescued from the unimpaired mutants by transgenic expressing the corresponding AtUT/UPRT1 gene from Arabidopsis thalaiana. The same results were obtained by expression of the single UT or UPRT domains from AtUT/UPTR1 in those mutants. In addition, Arabidopsis wildtype plants also show a retardation growth phenotype and a severe loss of chlorophyll after treatment with 5-FU and 5-FD whereas an Arabidopsis T-DNA insertion mutant defective in the corresponding gene (At5g40870, AtUT/UPRT1) was not impaired at all [PMID 17143579].
2. ATP + UMP => ADP + UDP (EC 2.7.4.22, 2.7.4.14)
   enzyme: UMP kinase, encoded by AT5G26667; inhibited by P1,P5-bis(5'-adenosyl) pentaphosphate (competitive); evidence: PMID 9576794, 9784243. Note: The cDNA encoding a UMP/CMP kinase catalyzing the phosphorylation of uridine-5'-monophosphate (UMP) to form uridine-5'-diphosphate (UDP) was isolated from Arabidopsis thaliana. The enzyme expressed a comparable activity towards cytidine-5'-monophosphate (CMP) to form the corresponding diphosphate (CDP) and was therefore named UMP/CMP kinase. The data obtained fit a random Bi-Bi reaction mechanism. The molecular function was confirmed twofold, first by functional complementation of a UMP/CMP kinase deficient yeast mutant and second by characterization of the recombinant protein expressed in and purified from E. coli [PMID 9576794]. Site-directed mutagenesis demonstrated the importance of the characteristic glycine-rich sequence GGPG(S/A)GK for ATP binding and enzyme catalysis [PMID 9784243].
   enzyme: UMP kinase, encoded by AT3G60180, AT3G18680, AT4G25280, AT3G10030, AT3G60961
3. ATP + UDP => ADP + UTP (EC 2.7.4.6)
   enzyme: UDP kinase, encoded by AT4G09320.1
   enzyme: nucleoside-diphosphate kinase, encoded by AT5G63310; evidence: PMID 15465053, 15561724, 12506203, 15927941. Note: The cDNA encoding nucleoside diphosphate kinase 2 (AtNDK-2) was identified from Arabidopsis thaliana and recombinant expressed in E. coli. The molecular function of catalyzing the exchange transfer of a γ-phosphoryl group from a nucleoside triphosphate to a nucleoside diphosphate was confirmed with purified recombinant protein and the structure and mode of action demonstrated in the crystallized protein [PMID 15465053]. AtNDK-2 has been shown to be involved in the phytochrome mediated growth and developmental processes by interacting with the C-terminal domain of phytochrome A (PhyA) [PMID 15561724]. In addition AtNDK-2 takes part in cellular redox regulation by interacting with activated mitogen-activated protein kinases (MAPKs) conferring tolerance to environmental stresses such as reactive oxygen species (ROS) accumulation [PMID 12506203]. Furthermore, AtNDK-2 has been reported to be involved in auxin-regulated processes, particularly through the mediation of polar auxin transport [PMID 15927941].
4. ATP + UTP + L-glutamine + H2O => 2 H+ + ADP + phosphate + CTP + L-glutamate (EC 6.3.4.2)
   enzyme: CTP synthase (glutamine hydrolyzing), encoded by AT3G12670, AT1G30820, AT4G02120, AT2G34890, AT4G20320

Genes (23): UPP, UKL4, UKL5, UK/UPRT1, PYR6, AT3G60180, AT3G18680, AT4G25280, AT3G10030, AT3G60961, NDPK1, NDPK2, emb2742, AT1G30820, AT4G02120, AT2G34890, AT4G20320, AT4G23900, AT1G17410, AT4G23895, NDPK3, UKL2, UKL3

This is the pathway superpathway of pyrimidine nucleobases salvage

Identifier: PWY-7208
Pathway class: Pyrimidine Nucleotide Salvage
Sub-pathways: pyrimidine nucleobases salvage I; UTP and CTP de novo biosynthesis
Linked pathways: uracil -> transport
